Drug: Ralmitaront (USAN/INN)
KEGG drug D11830

Properties
- Formula: C17H22N4O2
- Exact mass: 314.1743
- Mol weight: 314.38

Efficacy
- Antipsychotic, Trace amine associated receptor agonist

Pathways of the targets
- Neuroactive ligand-receptor interaction (hsa04080)

Classification
- Target-based classification of drugs > G Protein-coupled receptors > Rhodopsin family > Trace amine > TAAR

Comment
- Treatment of schizophrenia

Cross-references
- CAS: 2133417-13-5
- PubChem: 433774505
- PDB-CCD: UJU[PDBj]
